Organism: Homo sapiens

Steps (the source gives no order; links and order are inferred where one step's product is used by another), forming a cycle whose starting point here is arbitrary:

Step 1
PTP1B (PTPN1) → PTP1B (PTPN1) {inactive}
Takes place in: plasma membrane
Catalyst: EGF/EGFR {active}
Where:
  EGF/EGFR {active} = complex of EGF, EGFR {O4'-phospho-L-tyrosine at 992, O4'-phospho-L-tyrosine at 1045, O4'-phospho-L-tyrosine at 1068, O4'-phospho-L-tyrosine at 1086, O4'-phospho-L-tyrosine at 1148, O4'-phospho-L-tyrosine at 1173}
PMID: 12802338, 9624118
Leads to: step 2

Step 2
PTP1B (PTPN1) {inactive} → PTP1B (PTPN1)
Takes place in: plasma membrane
Catalyst: thioredoxin (TXN)
PMID: 9624118
Leads to: step 5, step 1, step 13, step 46, step 9, step 3, step 6, step 8, step 14, step 15, step 4, step 10, step 12, step 16, step 24, step 17, step 18, step 19, step 39, step 48, step 20

Step 3
PTP1B (PTPN1) → PTP1B (PTPN1) {inactive}
Takes place in: plasma membrane
Catalyst: NOX4 | Insulin Receptor/Insulin {active, form 2} | NADPH
Where:
  Insulin Receptor/Insulin {active, form 2} = complex of insulin, Insulin Receptor (INSR) {O4'-phospho-L-tyrosine at 992, O4'-phospho-L-tyrosine at 999, O4'-phospho-L-tyrosine at 1011, O4'-phospho-L-tyrosine at 1185, O4'-phospho-L-tyrosine at 1189, O4'-phospho-L-tyrosine at 1190, O4'-phospho-L-tyrosine at 1355, O4'-phospho-L-tyrosine at 1361}
PMID: 14966267
Leads to: step 2

Step 4
PTP1B (PTPN1) → PTP1B (PTPN1) {inactive}
Takes place in: plasma membrane
Catalyst: H2O2
PMID: 11864611
Leads to: step 2

Step 5: Complex assembly
PTP1B (PTPN1) [plasma membrane] + p210 bcr-abl (ABL1) + Grb2 → p210 bcr-abl/PTP1B {inactive} + p210 bcr-abl/Grb2
Where:
  p210 bcr-abl/PTP1B {inactive} = complex of p210 bcr-abl (ABL1), PTP1B (PTPN1)
  p210 bcr-abl/Grb2 = complex of p210 bcr-abl (ABL1), Grb2
PMID: 9566916
Leads to: Ras protein signal transduction

Step 6
PTP1B (PTPN1) → PTP1B (p42) (PTPN1)
Takes place in: plasma membrane
Catalyst: alphaIIb/beta3 Integrin {active} | mu-calpain (CAPN1) {active}
Where:
  alphaIIb/beta3 Integrin {active} = complex of alphaIIb Integrin (ITGA2B), beta3 Integrin (ITGB3)
PMID: 8223493
Leads to: step 7

Step 7: Transport
PTP1B (p42) (PTPN1) [plasma membrane] → PTP1B (p42) (PTPN1) [cytosol]

Step 8: Complex assembly
PTP1B (PTPN1) [plasma membrane] + Akt1 {active, O-phospho-L-threonine at 308, O-phospho-L-serine at 473, O4'-phospho-L-tyrosine at 474} → PTP1B/AKT1
Where:
  PTP1B/AKT1 = complex of Akt1 {active, O-phospho-L-serine at 308, O-phospho-L-threonine at 473, O4'-phospho-L-tyrosine at 474}, PTP1B (PTPN1) {inactive, O-phospho-L-serine at 50}
Leads to: step 9

Step 9
Insulin Receptor/Insulin {form 1} → Insulin Receptor/Insulin {form 2}
Catalyst: PTP1B (PTPN1) [plasma membrane]
Negative regulators: PTP1B/AKT1
Where:
  Insulin Receptor/Insulin {form 1} = complex of insulin, 2 Insulin Receptor Alpha (INSR), 2 Insulin Receptor Beta (INSR) {active, O4'-phospho-L-tyrosine at 992, O4'-phospho-L-tyrosine at 999, O4'-phospho-L-tyrosine at 1011, O4'-phospho-L-tyrosine at 1185, O4'-phospho-L-tyrosine at 1189, O4'-phospho-L-tyrosine at 1190, O4'-phospho-L-tyrosine at 1355, O4'-phospho-L-tyrosine at 1361}
  Insulin Receptor/Insulin {form 2} = complex of insulin, 2 Insulin Receptor Beta (INSR), 2 Insulin Receptor Alpha (INSR)
PMID: 11579209, 10066179

Step 10
PTP1B (PTPN1) → PTP1B (PTPN1) {active, O4'-phospho-L-tyrosine at 66, O4'-phospho-L-tyrosine at 152, O4'-phospho-L-tyrosine at 153}
Takes place in: plasma membrane
Catalyst: Insulin Receptor/Insulin {form 1}
PMID: 8999839, 10807907
Leads to: step 11

Step 11
PI3K {form 2} → PI3K {active, form 1}
Takes place in: plasma membrane
Catalyst: Insulin Receptor/Insulin {active, form 2}
Negative regulators: PTP1B (PTPN1) {active, O4'-phospho-L-tyrosine at 66, O4'-phospho-L-tyrosine at 152, O4'-phospho-L-tyrosine at 153}
Where:
  PI3K {form 2} = complex of P110-alpha (PIK3CA), PIK3R1
  PI3K {active, form 1} = complex of P110-alpha (PIK3CA), PIK3R1
PMID: 10751417

Step 12
Jak2 {active, O4'-phospho-L-tyrosine at 1007, O4'-phospho-L-tyrosine at 1008} → Jak2 {inactive}
Catalyst: PTP1B (PTPN1) [plasma membrane]
PMID: 12748279
Leads to: negative regulation of transcription

Step 13
EGF/EGFR {active} → EGF/EGFR {inactive}
Catalyst: PTP1B (PTPN1) [plasma membrane]
Where:
  EGF/EGFR {inactive} = complex of EGF, EGFR {O4'-phospho-L-tyrosine at 992, O4'-phospho-L-tyrosine at 1068, O4'-phospho-L-tyrosine at 1086, O4'-phospho-L-tyrosine at 1148, O4'-phospho-L-tyrosine at 1173}
PMID: 9050838, 12424235, 11900546

Step 14
CSF1/CSF1R {active, form 2} → CSF1/CSF1R {active, form 1}
Catalyst: PTP1B (PTPN1) [plasma membrane]
Where:
  CSF1/CSF1R {active, form 2} = complex of CSF1, CSF1R {O4'-phospho-L-tyrosine at 546, O4'-phospho-L-tyrosine at 561, O4'-phospho-L-tyrosine at 699, O4'-phospho-L-tyrosine at 708, O4'-phospho-L-tyrosine at 723, O4'-phospho-L-tyrosine at 809, O4'-phospho-L-tyrosine at 923}
  CSF1/CSF1R {active, form 1} = complex of CSF1, CSF1R {O4'-phospho-L-tyrosine at 546, O4'-phospho-L-tyrosine at 561, O4'-phospho-L-tyrosine at 699, O4'-phospho-L-tyrosine at 708, O4'-phospho-L-tyrosine at 723, O4'-phospho-L-tyrosine at 923}
PMID: 16477024

Step 15: Gene expression
Product: Beta Casein (CSN2)
Positive regulators: Prolactin Receptor/Prolactin
Negative regulators: PTP1B (PTPN1) [plasma membrane]
Where:
  Prolactin Receptor/Prolactin = complex of Prolactin (PRL), Prolactin Receptor (PRLR) {active}

Step 16: Complex assembly
PTP1B (PTPN1) [plasma membrane] + Grb2 + IRS1 {active, O4'-phospho-L-tyrosine} → PTP1B/IRS1/GRB2 [cytoplasm]
Where:
  PTP1B/IRS1/GRB2 = complex of IRS1 {inactive}, PTP1B (PTPN1), Grb2
PMID: 10660596

Step 17
PDGF-BB/PDGFRB (dimer) {active, form 2} → PDGF-BB/PDGFRB (dimer) {inactive, form 2}
Catalyst: PTP1B (PTPN1) [plasma membrane]
Where:
  PDGF-BB/PDGFRB (dimer) {active, form 2} = complex of 2 PDGFRB {O4'-phospho-L-tyrosine at 759, O4'-phospho-L-tyrosine at 857}, 2 PDGFB
  PDGF-BB/PDGFRB (dimer) {inactive, form 2} = complex of 2 PDGFRB, 2 PDGFB
PMID: 12424235

Step 18
PTP1B (PTPN1) → PTP1B (PTPN1) {active, O4'-phospho-L-tyrosine at 66}
Takes place in: plasma membrane
Catalyst: EGF/EGFR {active}
PMID: 7693694, 9355745

Step 19
Tyk2 {active, O4'-phospho-L-tyrosine at 1054, O4'-phospho-L-tyrosine at 1055} → Tyk2 {inactive}
Catalyst: PTP1B (PTPN1) [plasma membrane]
PMID: 11694501, 12748279

Step 20
Lat → Lat {inactive}
Catalyst: PTP1B (PTPN1) [plasma membrane] | Fc gamma RIIa (FCGR2A)
PMID: 12857726

Step 21: Complex assembly
Leptin + Jak2/Leptin Receptor → Jak2/Leptin Receptor/Leptin {active}
Negative regulators: SOCS3
Where:
  Jak2/Leptin Receptor = complex of Leptin Receptor (LEPR), Jak2
  Jak2/Leptin Receptor/Leptin {active} = complex of Leptin, Jak2 {O4'-phospho-L-tyrosine at 1007}, 2 Leptin Receptor (LEPR) {O4'-phospho-L-tyrosine at 986, O4'-phospho-L-tyrosine at 1141}
PMID: 8548812, 10514492
Leads to: step 22, step 24

Step 22: Complex assembly
2 STAT3 → STAT3 (dimer) {active, form 1}
Catalyst: Jak2/Leptin Receptor/Leptin {active}
Where:
  STAT3 (dimer) {active, form 1} = complex of 2 STAT3 {O4'-phospho-L-tyrosine at 705, O-phospho-L-serine at 727}
PMID: 8782827
Leads to: step 23

Step 23: Gene expression
Product: SOCS3
Positive regulators: STAT3 (dimer) {active, form 1}
Negative regulators: Jak2/Leptin Receptor {inactive}
Where:
  Jak2/Leptin Receptor {inactive} = complex of Jak2, Leptin Receptor (LEPR) {O4'-phospho-L-tyrosine at 986, O4'-phospho-L-tyrosine at 1141}
PMID: 10514492
Leads to: step 21

Step 24
Jak2/Leptin Receptor/Leptin {active} → Jak2/Leptin Receptor/Leptin {inactive}
Catalyst: PTP1B (PTPN1) [plasma membrane]
Where:
  Jak2/Leptin Receptor/Leptin {inactive} = complex of Leptin, Jak2, 2 Leptin Receptor (LEPR) {O4'-phospho-L-tyrosine at 986, O4'-phospho-L-tyrosine at 1141}
PMID: 11970899, 11694501, 11970898

Step 25
Jak2 → Jak2 {active, O4'-phospho-L-tyrosine at 1007}
Catalyst: Prolactin Receptor/Prolactin
PMID: 11773439
Leads to: step 26, step 27

Step 26
STAT5A → STAT5A {active, O4'-phospho-L-tyrosine at 694}
Takes place in: cytoplasm
Catalyst: Jak2 {active, O4'-phospho-L-tyrosine at 1007}
Leads to: step 35

Step 27
STAT5B → STAT5B {active, O4'-phospho-L-tyrosine at 699}
Takes place in: cytoplasm
Catalyst: Jak2 {active, O4'-phospho-L-tyrosine at 1007}
Leads to: step 34

Step 28: Gene expression
Product: PTP1B (PTPN1)
Positive regulators: YB-1 (YBX1)
PMID: 12554649
Leads to: step 44, step 34, step 29, step 35, step 30, step 32

Step 29
PTP1B (PTPN1) → PTP1B (PTPN1) {active} [plasma membrane]
Catalyst: Sprouty2 (SPRY2)
PMID: 12414790
Leads to: cell migration

Step 30
PTP1B (PTPN1) → PTP1B (PTPN1) {active, O4'-phospho-L-tyrosine at 152} [plasma membrane]
Catalyst: Fer
PMID: 15226396
Leads to: step 31

Step 31: Complex assembly
N-cadherin (CDH2) + PTP1B (PTPN1) {active, O4'-phospho-L-tyrosine at 152} [plasma membrane] → PTP1B/N-cadherin
Where:
  PTP1B/N-cadherin = complex of PTP1B (PTPN1) {O4'-phospho-L-tyrosine at 152}, N-cadherin (CDH2)
PMID: 9786960

Step 32: Complex assembly
PTP1B (PTPN1) + p130 CAS (BCAR1) {O4'-phospho-L-tyrosine} → PTP1B/p130 Cas
Where:
  PTP1B/p130 Cas = complex of p130 CAS (BCAR1), PTP1B (PTPN1)
PMID: 8940134
Leads to: step 33

Step 33: Complex assembly
Crk + p130 CAS (BCAR1) {O4'-phospho-L-tyrosine} → p130 Cas/Crk
Negative regulators: PTP1B/p130 Cas
Where:
  p130 Cas/Crk = complex of Crk, p130 CAS (BCAR1) {O4'-phospho-L-tyrosine}
PMID: 9418872

Step 34
STAT5B {active, O4'-phospho-L-tyrosine at 699} → STAT5B {inactive}
Takes place in: cytoplasm
Catalyst: PTP1B (PTPN1)

Step 35
STAT5A {active, O4'-phospho-L-tyrosine at 694} → STAT5A {inactive}
Takes place in: cytoplasm
Catalyst: PTP1B (PTPN1)
PMID: 10993888

Step 36
Caveolin-1 (CAV1) → Caveolin-1 (CAV1) {active, O4'-phospho-L-tyrosine at 13}
Catalyst: EGF/EGFR {active}
PMID: 16388599
Leads to: step 46

Step 37
p62DOK (DOK1) → p62DOK (DOK1) {active, O4'-phospho-L-tyrosine at 362, O4'-phospho-L-tyrosine at 398}
Catalyst: PDGF-BB/PDGFRB (dimer) {active, form 2}
Leads to: step 48

Step 38
CAT1 (TRPV6) → CAT1 (TRPV6) {active, O4'-phospho-L-tyrosine}
Takes place in: plasma membrane
Catalyst: Src family kinases
Where:
  Src family kinases = any of Fgr, Lyn, Lck, Yes (YES1), Blk, Hck, Src, Fyn
Leads to: step 39

Step 39: Complex assembly
PTP1B (PTPN1) + CAT1 (TRPV6) {active, O4'-phospho-L-tyrosine} → CAT1/PTP1B {inactive}
Takes place in: plasma membrane
Where:
  CAT1/PTP1B {inactive} = complex of CAT1 (TRPV6), PTP1B (PTPN1)
PMID: 15894168

Step 40
Caveolin-1 (CAV1) → Caveolin-1 (CAV1) {active, O4'-phospho-L-tyrosine at 13}
Catalyst: Insulin Receptor/Insulin {form 1}
Leads to: step 46

Step 41
PTP1B (PTPN1) {O4'-phospho-L-tyrosine at 20} → PTP1B (PTPN1) {inactive}
Catalyst: RHOA {active}
PMID: 16644720
Leads to: step 42

Step 42: Complex assembly
Crk + p130 CAS (BCAR1) {O4'-phospho-L-tyrosine} → p130 Cas/Crk
Catalyst: PTP1B (PTPN1) {inactive}

Step 43
Src → Src {inactive, O4'-phospho-L-tyrosine at 529}
Catalyst: CSK {active}
PMID: 1383688
Leads to: step 44

Step 44
Src {inactive, O4'-phospho-L-tyrosine at 529} → Src {active, O4'-phospho-L-tyrosine at 419}
Catalyst: PTP1B (PTPN1)
PMID: 11346638, 15866871, 11007774

Step 45
Caveolin-1 (CAV1) → Caveolin-1 (CAV1) {active, O4'-phospho-L-tyrosine at 13}
Catalyst: Src {active, O4'-phospho-L-tyrosine at 418}
Leads to: step 46

Step 46
Caveolin-1 (CAV1) {active, O4'-phospho-L-tyrosine at 13} → Caveolin-1 (CAV1) {inactive}
Catalyst: PTP1B (PTPN1) [plasma membrane]
PMID: 12176037, 16388599

Step 47
p62DOK (DOK1) → p62DOK (DOK1) {active, O4'-phospho-L-tyrosine at 362, O4'-phospho-L-tyrosine at 398}
Catalyst: Insulin Receptor/Insulin {form 1}
PMID: 14766979
Leads to: step 48

Step 48
p62DOK (DOK1) {active, O4'-phospho-L-tyrosine at 362, O4'-phospho-L-tyrosine at 398} → p62DOK (DOK1) {inactive}
Catalyst: PTP1B (PTPN1) [plasma membrane]

Step 49: Complex assembly
IRS1 + SHC (SHC1) [cytoplasm] + Insulin Receptor/Insulin {form 1} → Insulin Receptor/Insulin/Shc + Insulin Receptor/Insulin/IRS1
Where:
  Insulin Receptor/Insulin/Shc = complex of insulin, SHC (SHC1) {O4'-phospho-L-tyrosine at 317}, 2 Insulin Receptor Beta (INSR) {active, O4'-phospho-L-tyrosine at 992, O4'-phospho-L-tyrosine at 999, O4'-phospho-L-tyrosine at 1011, O4'-phospho-L-tyrosine at 1185, O4'-phospho-L-tyrosine at 1189, O4'-phospho-L-tyrosine at 1190, O4'-phospho-L-tyrosine at 1355, O4'-phospho-L-tyrosine at 1361}, 2 Insulin Receptor Alpha (INSR)
  Insulin Receptor/Insulin/IRS1 = complex of IRS1 {O4'-phospho-L-tyrosine}, insulin, 2 Insulin Receptor Beta (INSR) {active, O4'-phospho-L-tyrosine at 992, O4'-phospho-L-tyrosine at 999, O4'-phospho-L-tyrosine at 1011, O4'-phospho-L-tyrosine at 1185, O4'-phospho-L-tyrosine at 1189, O4'-phospho-L-tyrosine at 1190, O4'-phospho-L-tyrosine at 1355, O4'-phospho-L-tyrosine at 1361}, 2 Insulin Receptor Alpha (INSR)
PMID: 8626723, 9083103, 7983051

Genes (53): ABL1, AKT1, BCAR1, BLK, CAPN1, CAV1, CDH2, CRK, CSF1, CSF1R, CSK, CSN2, DOK1, EGF, EGFR, FCGR2A, FER, FGR, FYN, GRB2, HCK, INS, INSR, IRS1, ITGA2B, ITGB3, JAK2, LAT, LCK, LEP, LEPR, LYN, NOX4, PDGFB, PDGFRB, PIK3CA, PIK3R1, PRL, PRLR, PTPN1, RHOA, SHC1, SOCS3, SPRY2, SRC, STAT3, STAT5A, STAT5B, TRPV6, TXN, TYK2, YBX1, YES1

Name of the pathway: Signaling events mediated by PTP1B
NCI-Nature Pathway Interaction Database ptp1bpathway

Outcomes:
- negative regulation of transcription: positive regulators: Jak2 {inactive}
- Ras protein signal transduction: negative regulators: p210 bcr-abl/PTP1B {inactive}
- Ras protein signal transduction: positive regulators: p210 bcr-abl/Grb2
- cell migration: negative regulators: PTP1B (PTPN1) {active}